Category: Dendritic
Organism: Homo sapiens
Source: UniProt tissue, tissue

Members (4):
- CDC42SE1, CLECL1P, DENND1B, SLAMF9